Regulon: YrdX regulon
Species: Ralstonia eutropha H16
Database: RegPrecise 3
Regulator family: GntR/MocR
Regulator locus tag: H16_A1958
Regulog: YrdX - Ralstonia
Regulator type: Transcription factor
Size: 7 genes in 1 operons
Method: comparative genomics reconstruction; positions are relative to the first gene's start codon

Regulated operons:
- h16_A1957-COG388-COG2516-h16_A1954-COG2144-h16_A1952-trkA. Sites: CTTGATTGG-(2)-ATTGATCGC at -142 (score 6.5); GTGGCACAT-(2)-GTTGCGGAT at -105 (score 4.6). Genes: h16_A1957 (H16_A1957): hypothetical protein; COG388 (H16_A1956): Nitrilase/cyanide hydratase and apolipoprotein N-acyltransferase (EC 3.5.5.7); COG2516 (H16_A1955): Biotin synthase-related radical SAM domain protein; h16_A1954 (H16_A1954): GCN5-related N-acetyltransferase; COG2144 (H16_A1953): AIR synthase related protein/Selenophosphate synthetase-related; h16_A1952 (H16_A1952): hypothetical protein; trkA (H16_A1951): FAD dependent oxidoreductase.
